MNXR201182: reaction in the MetaNetX namespace

Reaction: propanoate + H(+) + ATP + NADPH = diphosphate + NADP(+) + AMP + propanal
Mass and charge balanced.
Compounds:
- propanoate (MNXM1094052; chebi:17272), C3H5O2, charge -1, SMILES CCC(=O)[O-]
- H(+) (MNXM1; mnx:PROTON), H, charge 1, SMILES [H+]
- ATP (MNXM3; chebi:30616), C10H12N5O13P3, charge -4, SMILES NC1=NC=NC2=C1N=CN2[C@@H]1O[C@H](COP(=O)([O-])OP(=O)([O-])OP(=O)([O-])[O-])[C@@H](O)[C@H]1O
- NADPH (MNXM738702; chebi:57783), C21H26N7O17P3, charge -4, SMILES NC(=O)C1=CN([C@@H]2O[C@H](COP(=O)([O-])OP(=O)([O-])OC[C@H]3O[C@@H](N4C=NC5=C4N=CN=C5N)[C@H](OP(=O)([O-])[O-])[C@@H]3O)[C@@H](O)[C@H]2O)C=CC1
- diphosphate (MNXM11; chebi:33019), HO7P2, charge -3, SMILES [H]OP(=O)([O-])OP(=O)([O-])[O-]
- NADP(+) (MNXM5; chebi:58349), C21H25N7O17P3, charge -3, SMILES NC(=O)C1=CC=C[N+]([C@@H]2O[C@H](COP(=O)([O-])OP(=O)([O-])OC[C@H]3O[C@@H](N4C=NC5=C4N=CN=C5N)[C@H](OP(=O)([O-])[O-])[C@@H]3O)[C@@H](O)[C@H]2O)=C1
- AMP (MNXM728294; chebi:456215), C10H12N5O7P, charge -2, SMILES NC1=NC=NC2=C1N=CN2[C@@H]1O[C@H](COP(=O)([O-])[O-])[C@@H](O)[C@H]1O
- propanal (MNXM821; chebi:17153), C3H6O, charge 0, SMILES CCC=O

The same reaction in each source database:
- Rhea 68912: propanoate + NADPH + ATP + H(+) = propanal + AMP + diphosphate + NADP(+)
